Pathway figure: Therapeutic Potential and Limitations of Ketones in Traumatic Brain Injury
Paper: The Therapeutic Potential and Limitations of Ketones in Traumatic Brain Injury. Savannah Anne Daines. Front Neurol. 2021;12:723148. PMC8579274, F2

Caption: Comparison of glucose metabolism in normal and TBI physiology. (1) A TBI triggers a transient increase in glucose uptake followed by a prolonged decrease in glucose metabolism. (2) Following a TBI, a larger portion of glucose-6-phosphate is shunted to the Pentose Phosphate Pathway to generate protective and reparative molecules. (3) Glyceraldehyde-3-phosphate dehydrogenase is slowed, decreasing tricarboxylic acid cycle intermediates. (4) Lactate production increases in astrocytes so that lactate can be shuttled to energy-deficit neurons. (5) The pyruvate dehydrogenase complex is inhibited, decreasing tricarboxylic acid cycle intermediates. (6) The function of the electron transport chain and oxidative phosphorylation is impaired, resulting in less ATP production. GADPDH, glyceraldehyde-3-phosphate dehydrogenase; MPC, mitochondrial pyruvate carrier; PDH, pyruvate dehydrogenase complex; TCA, tricarboxylic acid cycle; ETC, electron transport chain; OXPHOS, oxidative phosphorylation; ATP, adenosine triphosphate; OMM, outer mitochondrial membrane; IMM, inner mitochondrial membrane.
